pth1b (ZFIN:ZDB-GENE-040623-2)
GO-CAM causal activity model. Organism: Danio rerio.

Annotated activities:
- pth1b has hormone activity [PMID 14684608]
Other statements:
- pth1b (located in extracellular region) [PMID 14684608]